Organism: Roseiflexus castenholzii (strain DSM 13941 / HLO8)

Sub-pathway: (R)-pantoate from 3-methyl-2-oxobutanoate
Step 1 of 2: 3-methyl-2-oxobutanoate hydroxymethyltransferase, gene panB (Rcas_0334), UniProt A7NG79, EC 2.1.2.11
  (6R)-5,10-methylene-5,6,7,8-tetrahydrofolate + 3-methyl-2-oxobutanoate + H2O = 2-dehydropantoate + (6S)-5,6,7,8-tetrahydrofolate [RHEA:11824]
  Cofactors: Mg(2+)
  Location: Cytoplasm
  Function: Catalyzes the reversible reaction in which hydroxymethyl group from 5,10-methylenetetrahydrofolate is transferred onto alpha-ketoisovalerate to form ketopantoate.
  Evidence for the pathway: by sequence model

Sub-pathway: (R)-pantothenate from (R)-pantoate and beta-alanine
Step 1 of 1: Pantothenate synthetase, gene panC (Rcas_0333), UniProt A7NG78, EC 6.3.2.1
  (R)-pantoate + beta-alanine + ATP = (R)-pantothenate + AMP + diphosphate + H(+) [RHEA:10912]
  Location: Cytoplasm
  Function: Catalyzes the condensation of pantoate with beta-alanine in an ATP-dependent reaction via a pantoyl-adenylate intermediate.
  Evidence for the pathway: by sequence model

Pathway: (R)-pantothenate biosynthesis (cofactor biosynthesis) in Roseiflexus castenholzii (strain DSM 13941 / HLO8).
